L-arginine biosynthesis in Blastomyces gilchristii (strain SLH14081) (Blastomyces dermatitidis)

Class: Amino-acid biosynthesis

Sub-pathway: L-ornithine and N-acetyl-L-glutamate from L-glutamate and N(2)-acetyl-L-ornithine (cyclic)
Step 1 of 1: Arginine biosynthesis bifunctional protein ArgJ, mitochondrial, gene BDBG_08504, UniProt C5K110, EC 2.3.1.35, 2.3.1.1
  N(2)-acetyl-L-ornithine + L-glutamate = N-acetyl-L-glutamate + L-ornithine [RHEA:15349]
  L-glutamate + acetyl-CoA = N-acetyl-L-glutamate + CoA + H(+) [RHEA:24292]
  Location: Mitochondrion matrix
  Function: Catalyzes two activities which are involved in the cyclic version of arginine biosynthesis: the synthesis of acetylglutamate from glutamate and acetyl-CoA, and of ornithine by transacetylation between acetylornithine and glutamate.
  Evidence for the pathway: by sequence model

Sub-pathway: N(2)-acetyl-L-ornithine from L-glutamate
Step 1 of 4: Arginine biosynthesis bifunctional protein ArgJ, mitochondrial, gene BDBG_08504, UniProt C5K110, EC 2.3.1.35, 2.3.1.1
  N(2)-acetyl-L-ornithine + L-glutamate = N-acetyl-L-glutamate + L-ornithine [RHEA:15349]
  L-glutamate + acetyl-CoA = N-acetyl-L-glutamate + CoA + H(+) [RHEA:24292]
  Location: Mitochondrion matrix
  Evidence for the pathway: by sequence model
